RHEA:14829: cysteine synthase

Enzyme classification: EC 2.5.1.47, cysteine synthase
Equation: O-acetyl-L-serine + hydrogen sulfide = L-cysteine + acetate
Participants:
- O-acetyl-L-serine [O-acetyl-L-serine zwitterion]: CHEBI:58340; formula C5H9NO4, charge 0; SMILES CC(=O)OC[C@H]([NH3+])C(=O)[O-]
- hydrogen sulfide [hydrosulfide]: CHEBI:29919; formula HS, charge -1; SMILES [SH-]
- L-cysteine [L-cysteine zwitterion]: CHEBI:35235; formula C3H7NO2S, charge 0; SMILES [NH3+][C@@H](CS)C(=O)[O-]
- acetate: CHEBI:30089; formula C2H3O2, charge -1; SMILES CC(=O)[O-]
Reaction SMILES (left to right): CC(=O)OC[C@H]([NH3+])C(=O)[O-].[H][S-]>>[NH3+][C@@H](CS)C(=O)[O-].CC(=O)[O-]
Status: approved, chemically balanced.
Gene Ontology function: GO:0004124 cysteine synthase activity
Cross-references: EcoCyc ACSERLY-RXN; MetaCyc ACSERLY-RXN; KEGG R00897

Enzymes curated in Swiss-Prot (76 proteins, 53 organisms):
- Aeropyrum pernix (strain ATCC 700893 / DSM 11879 / JCM 9820 / NBRC 100138 / K1): cysO, Protein CysO (Q9YBL2; experimental; PMID:12644499)
- Arabidopsis thaliana (Mouse-ear cress): DES1, Bifunctional cystathionine gamma-lyase/cysteine synthase (F4K5T2; experimental; PMID:19955263); OASA1, Cysteine synthase 1 (P47998; experimental; PMID:10940562, PMID:15258168); OASB, Cysteine synthase, chloroplastic/chromoplastic (P47999; experimental; PMID:10940562, PMID:15258168); OASC, Cysteine synthase, mitochondrial (Q43725; experimental; PMID:10940562, PMID:15258168); CYSD1, Bifunctional L-3-cyanoalanine synthase/cysteine synthase D1 (Q9S6Z7; experimental; PMID:10845460, PMID:10889265); CYSC1, Bifunctional L-3-cyanoalanine synthase/cysteine synthase C1, mitochondrial (Q9S757; experimental; PMID:10845460, PMID:10889265); CYSD2, Bifunctional L-3-cyanoalanine synthase/cysteine synthase D2 (Q9SXS7; experimental; PMID:10845460)
- Aspergillus nidulans (strain FGSC A4 / ATCC 38163 / CBS 112.46 / NRRL 194 / M139) (Emericella nidulans): cysB, Cysteine synthase 1 (P50867; experimental; PMID:17482430); cysF, Cysteine synthase 2 (Q5BD67; by similarity)
- Bacillus subtilis (strain 168): ytkP, Probable cysteine synthase (O34476); cysK, Cysteine synthase (P37887; experimental; PMID:17056751)
- Caenorhabditis elegans: cysl-3, Cysteine synthase 3 (O01592; experimental; PMID:24100226); cysl-2, Bifunctional L-3-cyanoalanine synthase/cysteine synthase (O45679; experimental; PMID:24100226); cysl-1, Cysteine synthase 1 (Q93244; experimental; PMID:24100226)
- Citrullus lanatus (Watermelon) (Citrullus vulgaris): Cysteine synthase (Q43317; experimental; PMID:8280125, PMID:9013806)
- Escherichia coli (strain K12): cysK, Cysteine synthase A (P0ABK5; experimental); cysM, Cysteine synthase B (P16703)
- Mycobacterium tuberculosis (strain ATCC 25618 / H37Rv): cysK1, O-acetylserine sulfhydrylase (P9WP55; experimental; PMID:17567578)
- Saccharomyces cerevisiae (strain ATCC 204508 / S288c) (Baker's yeast): MET17, Homocysteine/cysteine synthase (P06106; experimental; PMID:4609980, PMID:7765825, PMID:795806); MCY1, Putative mitochondrial cysteine synthase (P53206; by similarity); HSU1, Homocysteine/cysteine synthase (Q12198; experimental; PMID:36455053)
- Salmonella typhimurium (strain LT2 / SGSC1412 / ATCC 700720): cysK, Cysteine synthase A (P0A1E3; experimental; PMID:4977445); cysM, Cysteine synthase B (P29848)
- Schizosaccharomyces pombe (strain 972 / ATCC 24843) (Fission yeast): cys11, Cysteine synthase 1 (O59701; experimental; PMID:17482430, PMID:28581482); cys12, Cysteine synthase 2 (P87131; by similarity)
- Solanum tuberosum (Potato): Cysteine synthase (O81154); Cysteine synthase, chloroplastic/chromoplastic (O81155); PCAS-1, Bifunctional L-3-cyanoalanine synthase/cysteine synthase 1, mitochondrial (Q76MX2; experimental; PMID:10795315, PMID:11575729); PCAS-2, Bifunctional L-3-cyanoalanine synthase/cysteine synthase 2, mitochondrial (Q9FS29; experimental; PMID:11575729)
- Spinacia oleracea (Spinach): CYSK, Cysteine synthase, chloroplastic/chromoplastic (P32260); Cysteine synthase (Q00834); CYSC, Bifunctional L-3-cyanoalanine synthase/cysteine synthase, mitochondrial (Q43153; experimental; PMID:10889265, PMID:10948226, PMID:7961755)
- Streptomyces lavendulae: dcsD, O-ureido-L-serine synthase (D2Z027; experimental; PMID:23529730, PMID:26207937)
- Aquifex aeolicus (strain VF5): cysM, Cysteine synthase (O67507)
- Brassica juncea (Indian mustard) (Sinapis juncea): Cysteine synthase (O23733); Cysteine synthase (O23735)
- Buchnera aphidicola subsp. Acyrthosiphon pisum (strain APS) (Acyrthosiphon pisum symbiotic bacterium): cysK, Cysteine synthase (P57171)
- Buchnera aphidicola subsp. Schizaphis graminum (strain Sg): cysK, Cysteine synthase (Q8KA48)
- Campylobacter jejuni subsp. jejuni serotype O:2 (strain ATCC 700819 / NCTC 11168): cysM, Cysteine synthase B (P71128)
- Capsicum annuum (Capsicum pepper): Cysteine synthase, chloroplastic/chromoplastic (P31300)
- Clostridium pasteurianum: cysK, Cysteine synthase (P81340)
- Dictyostelium discoideum (Social amoeba): cysK, Cysteine synthase (Q54CN7)
- Escherichia coli O157:H7: cysK, Cysteine synthase A (P0ABK6)
- Flavobacterium sp. (strain K3-15 / DSM ID92-509): cysK, Cysteine synthase (Q59447)
- Haemophilus influenzae (strain ATCC 51907 / DSM 11121 / KW20 / Rd): cysK, Cysteine synthase (P45040)
- Helicobacter pylori (strain ATCC 700392 / 26695) (Campylobacter pylori): cysM, Cysteine synthase (P56067)
- Helicobacter pylori (strain J99 / ATCC 700824) (Campylobacter pylori J99): cysM, Cysteine synthase (Q9ZMW6)
- Kluyveromyces lactis (strain ATCC 8585 / CBS 2359 / DSM 70799 / NBRC 1267 / NRRL Y-1140 / WM37) (Yeast) (Candida sphaerica): MET17, Homocysteine/cysteine synthase (Q92441; by similarity)
- Mycobacterium bovis (strain ATCC BAA-935 / AF2122/97): cysK, O-acetylserine sulfhydrylase (P0A535)
- Mycobacterium leprae (strain TN): cysK, O-acetylserine sulfhydrylase (O32978)
- Mycobacterium tuberculosis (strain CDC 1551 / Oshkosh): cysK1, O-acetylserine sulfhydrylase (P9WP54)
- Neisseria meningitidis serogroup B (strain ATCC BAA-335 / MC58): cysK, Cysteine synthase (Q7DDL5)
- Neurospora crassa (strain ATCC 24698 / 74-OR23-1A / CBS 708.71 / DSM 1257 / FGSC 987): cys-17, Cysteine synthase 1 (Q7RYW6; by similarity); cys-12, Cysteine synthase 2 (Q7SHQ1; by similarity)
- Oryza sativa subsp. japonica (Rice): RCS1, Cysteine synthase (Q9XEA6); RCS3, Cysteine synthase (Q9XEA8)
- Populus euphratica (Euphrates poplar): Cysteine synthase (P84538)
- Pseudomonas aeruginosa (strain ATCC 15692 / DSM 22644 / CIP 104116 / JCM 14847 / LMG 12228 / 1C / PRS 101 / PAO1): cysM, Cysteine synthase B (Q9I526)
- Pseudomonas syringae pv. syringae: cysM, Cysteine synthase B (P48028)
- Salmonella typhi: cysK, Cysteine synthase A (P0A1E4)
- Sinorhizobium fredii (strain NBRC 101917 / NGR234): NGR_a00730, Putative cysteine synthase (P55708)
- Staphylococcus aureus (strain COL): cysK, Cysteine synthase (Q5HIG2)
- Staphylococcus aureus (strain MRSA252): cysK, Cysteine synthase (Q6GJF8)
- Staphylococcus aureus (strain MSSA476): cysK, Cysteine synthase (Q6GBX5)
- Staphylococcus aureus (strain MW2): cysK, Cysteine synthase (P63872)
- Staphylococcus aureus (strain Mu50 / ATCC 700699): cysK, Cysteine synthase (P63870)
- Staphylococcus aureus (strain N315): cysK, Cysteine synthase (P63871)
- Staphylococcus epidermidis (strain ATCC 12228 / FDA PCI 1200): cysK, Cysteine synthase (Q8CMT6)
- Staphylococcus epidermidis (strain ATCC 35984 / DSM 28319 / BCRC 17069 / CCUG 31568 / BM 3577 / RP62A): cysK, Cysteine synthase (Q5HRP1)
- Staphylococcus haemolyticus: cysK, Cysteine synthase (Q59918)
- Streptococcus pyogenes serotype M6 (strain ATCC BAA-946 / MGAS10394): cysK, Cysteine synthase (Q5XAQ3)
- Synechococcus elongatus (strain ATCC 33912 / PCC 7942 / FACHB-805) (Anacystis nidulans R2): srpG, Cysteine synthase (Q59966; by similarity)
- Synechocystis sp. (strain ATCC 27184 / PCC 6803 / Kazusa): cysK, Cysteine synthase (P73410)
- Triticum aestivum (Wheat): CYS1, Cysteine synthase (P38076)
- Zea mays (Maize): Cysteine synthase (P80608)

Literature: PMID:2152186, PMID:10995767, PMID:4891157
